Organism: Staphylococcus aureus (strain JH9)

Sub-pathway: D-galactose 6-phosphate and beta-D-glucose from lactose 6-phosphate
Step 1 of 1: 6-phospho-beta-galactosidase, gene lacG (SaurJH9_2220), UniProt A5IUX8, EC 3.2.1.85
  a 6-phospho-beta-D-galactoside + H2O = D-galactose 6-phosphate + an alcohol [RHEA:24568]
  Evidence for the pathway: by sequence model

Pathway: lactose degradation (carbohydrate metabolism) in Staphylococcus aureus (strain JH9).
